MNXR96326: Biotin sulfoxide reductase

Reaction: H(+) (MNXM1) + biotinate sulfoxide (MNXM3932) + NADPH (MNXM738702) = biotin (MNXM304) + NADP(+) (MNXM5) + H2O (WATER)
Mass and charge balanced.
Compounds:
- H(+) (MNXM1; mnx:PROTON), H, charge 1, SMILES [H+]
- biotinate sulfoxide (MNXM3932; chebi:62046), C10H15N2O4S, charge -1, SMILES O=C([O-])CCCC[C@H]1[C@H]2NC(=O)N[C@H]2CS1=O
- NADPH (MNXM738702; chebi:57783), C21H26N7O17P3, charge -4, SMILES NC(=O)C1=CN([C@@H]2O[C@H](COP(=O)([O-])OP(=O)([O-])OC[C@H]3O[C@@H](N4C=NC5=C4N=CN=C5N)[C@H](OP(=O)([O-])[O-])[C@@H]3O)[C@@H](O)[C@H]2O)C=CC1
- biotin (MNXM304; chebi:57586), C10H15N2O3S, charge -1, SMILES O=C([O-])CCCC[C@@H]1SC[C@@H]2NC(=O)N[C@@H]21
- NADP(+) (MNXM5; chebi:58349), C21H25N7O17P3, charge -3, SMILES NC(=O)C1=CC=C[N+]([C@@H]2O[C@H](COP(=O)([O-])OP(=O)([O-])OC[C@H]3O[C@@H](N4C=NC5=C4N=CN=C5N)[C@H](OP(=O)([O-])[O-])[C@@H]3O)[C@@H](O)[C@H]2O)=C1
- H2O (WATER; mnx:WATER), H2O, charge 0, SMILES [H]O[H]
EC numbers: 1.-.-.-

The same reaction in each source database:
- BiGG BSORy (Biotin sulfoxide reductase): Biotin + H2O H2O + Nicotinamide adenine dinucleotide phosphate = D-biotin d-sulfoxide + H+ + Nicotinamide adenine dinucleotide phosphate - reduced
- KEGG R10127 (biotin:NADP+ S-oxidoreductase (biotin S-oxide-forming)): Biotin sulfoxide + NADPH + H+ <=> Biotin + NADP+ + H2O
- Rhea 30535: biotinate sulfoxide + NADPH + H(+) = biotin + NADP(+) + H2O
- ModelSEED rxn08179 (Biotin sulfoxide reductase; BSORy; biotin:NADP+ S-oxidoreductase (biotin S-oxide-forming)): NADPH + H+ + d-biotin d-sulfoxide = H2O + NADP + BIOT
- VMH BSORy: Nicotinamide adenine dinucleotide phosphate - reduced + h + d-biotin d-sulfoxide => Water + Nicotinamide adenine dinucleotide phosphate + Biotin
